Proposed schematic diagram for NETosis‐like response induced by EVs‐derived viral nucleic acid delivery
NETosis‐Like Response Triggered by Extracellular Vesicle (EV)‐Delivered Viral Nucleic Acid, a Novel Cellular Immune Mechanism in Crustacean. Hang Hu, et al. J Extracell Vesicles. 2025 Dec 28;14(12). PMC12745171, F8

The proposed schematic diagram for NETosis‐like response induced by EVs‐derived viral nucleic acid delivery. During WSSV infection, viral mRNA wsv271 was packaged in EVs secreted by haemocytes and transmitted to the surrounding EVs‐recipient cells, followed by translation into viral protein, and then interacted with the TIR domain of Toll4 to recruit MyD88, so as to activate P38‐MAPK pathway and further facilitate PAD4 phosphorylation and nuclear translocation to citrullinate histone‐H3, which eventually suppressed the spread of viral infection by inducing NETosis‐like response in haemocytes

Automatic matches of the figure's words to Homo sapiens gene names (unchecked): AIMP2, MYD88, MAPK3, MAPK1, CRK, MAPK14, GRAP2, AHSA1, POLDIP2, MAPK11, MAPK12, MAPK13, PADI4
